Schematic illustration on possible roles of aminooxyacetic acid (AOAA) on macrophage metabolism and polarization
Aminooxyacetic acid attenuates post‐infarct cardiac dysfunction by balancing macrophage polarization through modulating macrophage metabolism in mice. Pei Zhao, et al. J Cell Mol Med. 2020 Feb;24(4):2593-2609. PMC7028849, F8

A schematic illustration on possible roles of aminooxyacetic acid (AOAA) on macrophage metabolism and polarization. Two break points lie in TCA of M1 macrophages. Aspartate‐arginosuccinate shunt compensates them. AOAA hinders succinate accumulation by inhibiting AST, resulting in the transcription inhibition of glycolysis and pro‐inflammation genes and the inhibition of ROS generating. 6PGDH, 6‐phosphogluconate dehydrogenase; AST, aspartate aminotransferase; F1,6BP, fructose‐1,6 diphosphate; F6P, fructose‐6‐phosphate; G6P, glucose‐6‐phosphate; G6PDH, glucose 6‐phosphate dehydrogenase; GFAT1, glutamine: fructose‐6‐phosphate aminotransferase 1; HBP, hexosamine biosynthetic pathway; HK, hexokinase; IDH, isocitrate dehydrogenase; NO, nitric oxide; OAA, oxaloacetate; OXPHOS, oxidative phosphorylation; PEP, phosphoenolpyruvate; PFKL, phosphofructokinase liver; PKM2, pyruvate kinase M2; PPP, pentose phosphate pathway; ROS, reactive oxygen species; SDH, succinate dehydrogenase; TCA, tricarboxylic acid cycle; α‐KG, α‐ketoglutarate

Text mining of the figure suggests these Homo sapiens genes: PFKL, TNF, CD36
